Subunit: EIF4A1
Organism: Homo sapiens

Complexes listed under this subunit:
1. EIF4A1 x2 [PDB; PDB:9dts, PDB:2g9n]
2. EIF4A1 x4, PDCD4 x2 [PDB; PDB:2zu6]